CDKN1A (Homo sapiens): relations recorded in Comparative Toxicogenomics Database (part 1 of 2)
Gene-to-gene relations here were derived automatically, often by joining two papers through a shared chemical. They need not mean that one gene acts on the other.

CDKN1A changes the state of AKT1 [PMID 28757460, 29486183]; CASP3 [PMID 18483502, 28757460]; CASP7 [PMID 18483502, 21616090]; CASP8 [PMID 15930312]; CASP9 [PMID 28757460]; CDK1 [PMID 32562082]; E2F4 [PMID 7797074, 9144196, 11157749, 11884610, 27129209]; H2AX [PMID 21616090]; PARP1 [PMID 20876807, 26687534, 28757460]; PTK2 [PMID 15905168, 16909308, 21617849, 26687534]; TP53 [PMID 17389721]; UBE2C [PMID 10548110, 11340163, 22178396, 27129209].
CDKN1A controls consumption of Lasiocarpine [PMID 21616090]; aflatoxin B1 [PMID 21616090].
CDKN1A controls expression of ADAMTS4 [PMID 36142876]; APP; BAX [PMID 28757460, 32562082]; BCL2 [PMID 28757460]; BIK [PMID 18483502]; BNIP3 [PMID 18483502]; CASP3 [PMID 20974702]; CASP6 [PMID 18483502]; CASP7 [PMID 18483502]; CCNA2 [PMID 32562082]; CCNB1 [PMID 30885713]; CCNE1 [PMID 28757460]; CDK2 [PMID 28757460, 32562082]; CDK4 [PMID 32562082]; CTSB; DFFB [PMID 18483502]; GADD45A [PMID 18483502]; GBA1; GRN; HMOX1 [PMID 26687534, 28757460, 29486183]; IL32; ITGB3; LGALS3; LGALS3BP; LOX [PMID 36142876].
CDKN1A controls expression of MAD2L1 [PMID 30885713]; MAPK8 [PMID 17292881]; MYD88 [PMID 18483502]; NFE2L2 [PMID 26687534, 28757460, 29486183]; PDGFB [PMID 36142876]; SAA1; SHC1; SOD2; SQSTM1 [PMID 32562082]; TGM2; TNFRSF9 [PMID 18483502]; TP53 [PMID 18024214]; UBE2C [PMID 27129209].
CDKN1A controls production of NADP [PMID 15905168].
CDKN1A has its expression controlled by ADORA2A [PMID 30555576]; AHR [PMID 27312872]; AKT1 [PMID 34624459]; AR [PMID 27132804]; ATG5 [PMID 30025493]; ATM [PMID 11507245]; BBC3 [PMID 35022897]; BMI1 [PMID 35288261]; CCN1 [PMID 19530242, 34405320]; CDC25C [PMID 19074854]; CREBBP; CSK [PMID 18644992]; CTNNB1; CXCL12 [PMID 17656649]; CYP26A1 [PMID 15703382]; CYP3A4 [PMID 33884520]; DDIT3 [PMID 16205645]; DNMT3B [PMID 18544619]; EGF; EGFR [PMID 15734884]; EGR1 [PMID 12690110, 18316600, 23715767, 30286430]; ELK1 [PMID 21642427]; EPAS1 [PMID 22447124]; ERBB2 [PMID 15734884]; ERCC4 [PMID 29462690].
CDKN1A has its expression controlled by ESR2 [PMID 19434490, 21161820]; EZH2 [PMID 26506537]; FBP1 [PMID 28624442]; FHL2 [PMID 17682292]; FOLR1 [PMID 26056802]; FOS; GJA1 [PMID 28176351]; GPX4 [PMID 12208374]; GSK3B [PMID 21278055, 34624459]; HDAC1; HIF1A [PMID 19958256, 28552779]; HOTAIR [PMID 26506537]; HRAS [PMID 11889192, 18296682, 18951945]; HRH4 [PMID 22363581]; HSPA5 [PMID 16205645]; IFNG [PMID 10441511]; IGF1 [PMID 26687534]; IL1B; IL7R [PMID 35303175]; JUN [PMID 7664346, 8242752, 8343963, 8988173, 11231058, 12086670 and 18 more]; KDM8 [PMID 26025680]; KEAP1 [PMID 27982581]; KL [PMID 26100223]; KLF4 [PMID 18314491]; KRAS.
CDKN1A has its expression controlled by LEP; MAP2K1 [PMID 21642427]; MAP2K4 [PMID 15734884]; MAP2K7 [PMID 15734884]; MAPK1 [PMID 18316600, 21642427]; MAPK8 [PMID 18316600, 22183962, 23715767]; MCL1 [PMID 37760451]; MDM2 [PMID 17332326]; MDM4 [PMID 20472715]; MEG3 [PMID 34520792]; MIR106A [PMID 29743969]; MIR106B [PMID 26559563]; MIR184 [PMID 35690295]; MIR19A [PMID 29864457]; MIR19B1 [PMID 29864457]; MIR300 [PMID 31048002]; MIR34A [PMID 30243731]; MYC [PMID 7664346, 8242752, 8343963, 8988173, 10435630, 10920185 and 28 more]; NAT10 [PMID 35877022]; NFATC4 [PMID 34192554]; NFE2L2 [PMID 22546375, 29486183, 36990132]; NGF [PMID 24244623]; NOG [PMID 27188386]; NOTCH1 [PMID 11432830, 33159583]; NPM1 [PMID 25242579].
CDKN1A has its expression controlled by NQO1 [PMID 9343371, 21034357]; NR1I2 [PMID 28058446]; NR1I3 [PMID 28058446]; PARP1 [PMID 21840268]; PDGFB; PGR [PMID 22266097]; PPARD [PMID 16091736]; PPARG [PMID 16091736]; PRNP [PMID 29734669]; PSME3 [PMID 31645432]; PSME4 [PMID 32368861]; PTEN [PMID 17684018]; PTGS1 [PMID 20404564]; PVT1 [PMID 35213076]; RAD23B [PMID 21742020]; RAF1 [PMID 18296682, 18951945]; RASSF1 [PMID 21880625]; RB1CC1; RELA; RHOA [PMID 22028818]; RUNX2 [PMID 7664346, 8242752, 8343963, 8988173, 11231058, 12086670 and 19 more]; SESN2 [PMID 34405320]; SIRT1 [PMID 24451382, 27515134, 30139380, 31276434]; SIRT3 [PMID 30555576]; SMAD3 [PMID 7664346, 8242752, 8343963, 8988173, 9618481, 10878024 and 22 more].
CDKN1A has its expression controlled by SP1 [PMID 9191053, 9618481, 10030670, 10878024, 11126357, 15345676]; SP3 [PMID 11126357]; SP4 [PMID 15345676]; SPHK2 [PMID 17974990]; SQSTM1 [PMID 28125038]; SRSF1 [PMID 25195822]; SRSF2 [PMID 21555914]; STAT3 [PMID 14712222, 15735721, 15950906, 16007214, 16081048, 17427945 and 8 more]; STK11; SYNE3 [PMID 28366736]; TAS1R1 [PMID 33992720]; TGFB1 [PMID 14979923, 16242776, 17700525]; TGIF1 [PMID 21649584]; TNF [PMID 12589822, 15823547]; TNFSF10 [PMID 15930312, 18226269, 19509267]; TOP2A [PMID 37393350]; TP53 [PMID 7664346, 7796420, 8242752, 8343963, 8943236, 8988173 and 78 more]; TP63 [PMID 9774969, 12374749, 15965232, 16462763, 17965458, 18037962 and 4 more]; TP73 [PMID 10435630, 11804596, 11844794, 12213815, 20100536, 21459846 and 1 more]; TRIM28 [PMID 17079232]; TRPM8 [PMID 35236803]; UCA1 [PMID 29248574]; VDR [PMID 20153625]; XAF1 [PMID 28507149].
CDKN1A has its state changed by ABCB1 [PMID 11322924, 12934110, 15112361, 15861398, 18269916, 19351845 and 1 more]; ABCC1 [PMID 10850458, 12018890, 12480548, 18210215, 18822310, 23052202]; ABCG2 [PMID 18269916, 19232821, 19351845, 20839231, 26025680, 37660740]; ADCYAP1 [PMID 18850315, 19926922]; ADCYAP1R1 [PMID 18850315, 19926922]; ADIPOQ [PMID 9705214, 18850315, 19081562, 20696891, 23684557]; AKR1B1 [PMID 18269916, 19351845, 26025680, 37257577]; AKR1B10 [PMID 17138864, 21187079]; AKR1C3 [PMID 9705214, 17138864, 19010312, 20036328, 20696891, 21187079 and 3 more]; AKR1C4 [PMID 18850315, 21570127]; AKR7A2 [PMID 21910479, 29486183]; ALB [PMID 11961005, 29486183]; ALOX5 [PMID 10698703, 29486183]; AOC3 [PMID 16081681, 29486183]; APP [PMID 12192006, 24276282, 29486183]; AQP7 [PMID 11972053, 32406909]; AQP9 [PMID 10850458, 11972053, 12480548, 15336539, 16968895, 18210215 and 6 more]; AS3MT [PMID 28537708, 32406909]; ATP7A [PMID 29058724, 29486183]; BMP15 [PMID 9705214, 20696891, 22366471, 23684557]; BMP2 [PMID 9705214, 18850315, 20639315, 20696891, 23313114, 23684557]; CAT [PMID 7491977, 9825118, 11297530, 11641398, 18930813, 19231354 and 7 more]; CES1 [PMID 16043219, 17977830, 18499340]; CGA [PMID 9705214, 18850315, 19501113, 20378682, 20696891, 20926582 and 2 more]; CGB3 [PMID 8263139, 9705214, 16085667, 18191855, 18832102, 18850315 and 16 more].
CDKN1A has its state changed by CGB5 [PMID 8263139, 9705214, 16085667, 18191855, 18832102, 18850315 and 16 more]; CGB8 [PMID 8263139, 9705214, 16085667, 18191855, 18832102, 18850315 and 16 more]; CKS1B; COMT [PMID 9705214, 15288375, 20696891, 23684557]; CRH [PMID 17170093, 18850315]; CSF2 [PMID 29486183, 37871686]; CSF3 [PMID 10850458, 12480548, 18210215, 18822310, 22940758]; CTSL [PMID 23968587, 32406909]; CX3CL1 [PMID 18292196, 18850315]; CYP11A1 [PMID 11502818, 15819722, 18850315]; CYP19A1 [PMID 9435150, 9705214, 16024248, 16030167, 16054388, 16569475 and 6 more]; CYP1A1 [PMID 9705214, 20696891, 23684557, 25061110, 29486183, 31374317]; CYP1A2 [PMID 25061110, 29486183]; CYP1B1 [PMID 11322924, 15479032, 19666078, 26872304]; CYP2A6 [PMID 11376561, 15489892, 18212800]; CYP2C19 [PMID 9705214, 9714305, 20696891, 23684557]; CYP2C9 [PMID 25061110, 29486183]; CYP2D6 [PMID 25061110, 29486183]; CYP2E1 [PMID 25061110, 29486183]; CYP3A4 [PMID 25061110, 29486183]; CYP4A11 [PMID 25061110, 29486183]; DCXR [PMID 28595002, 29486183]; DIO1 [PMID 16131326, 16935842, 17105838, 21565810, 22383522, 23397585]; DIO2 [PMID 22383522, 23397585, 26004626]; DIO3 [PMID 22383522, 23397585].
CDKN1A has its state changed by ESR1 [PMID 9705214, 16061840, 20696891, 20839231, 23684557, 31689473]; ESRRA [PMID 9705214, 20351196, 20696891, 23684557]; F2 [PMID 18850315, 22207716]; F2R [PMID 18850315, 22207716]; F2RL3 [PMID 18850315, 22207716]; FGF8 [PMID 9705214, 20696891, 23684557]; FGF9 [PMID 9705214, 18850315, 20696891, 22798350, 22872763, 23684557]; FSHB [PMID 8263139, 9705214, 17028438, 17099214, 17656051, 18325989 and 26 more]; GCLC [PMID 20839231]; GDF9 [PMID 9705214, 20696891, 22366471, 23684557]; GNRH1 [PMID 18850315, 19261682]; GPX1 [PMID 8824885, 29486183]; GSTA1 [PMID 18850315, 23650189]; GSTA3 [PMID 18426392, 18850315, 23650189]; GSTO1 [PMID 16930657, 32406909]; HSD17B1 [PMID 9705214, 16054388, 18855374, 20696891, 23684557]; HSD17B12 [PMID 9705214, 16166196, 17280614, 17641292, 20696891, 23684557]; HSD17B2 [PMID 9705214, 16054388, 20696891, 23684557]; HSD17B4 [PMID 9705214, 16054388, 20696891, 23684557]; HSD17B7 [PMID 9705214, 16054388, 20696891, 23684557]; HSD3B1 [PMID 16054388, 18850315]; HTN3 [PMID 18975018, 29486183]; IAPP [PMID 23793354, 29486183]; IFNA1 [PMID 15489892, 16568373]; IFNA13 [PMID 15489892, 16568373].
CDKN1A has its state changed by IFNG [PMID 15489892, 16568373, 24518246, 29486183]; IGF1 [PMID 9705214, 17656051, 18850315, 19081562, 20696891, 21239528 and 9 more]; IGF2 [PMID 9705214, 20696891, 23684557, 24055520]; IL13 [PMID 24518246, 29486183]; IL1B [PMID 10802230, 29486183]; IL7R [PMID 35303175]; INS [PMID 22031853, 29486183]; LEP [PMID 18850315, 19849856]; LEPR [PMID 18850315, 19849856]; LHB [PMID 8263139, 9705214, 16740971, 17154301, 18850315, 19394185 and 12 more]; MAPK1 [PMID 11779850, 12058028, 12730199, 15964852, 16508017, 16964243 and 19 more]; MAPK3 [PMID 12058028, 12730199, 15964852, 16508017, 16964243, 17325029 and 17 more]; MT1A [PMID 20839231, 22995156]; MT2A [PMID 20303360, 20839231, 21328412]; NAMPT [PMID 9705214, 18850315, 20696891, 23315983, 23684557]; NGF [PMID 24244623]; NOG [PMID 18850315, 20639315]; NQO1 [PMID 9343371, 15044633, 29486183]; NR5A1 [PMID 18850315, 20045459]; PAEP [PMID 15852231, 18850315]; PAPPA [PMID 18850315, 20130263]; PNP [PMID 12928150, 19248796, 32406909]; POMC [PMID 18850315, 19489000, 21332028]; POR [PMID 20561902, 21215309, 25061110, 27558805, 29058724, 29486183]; PRDX1 [PMID 29486183].
CDKN1A has its state changed by PRKCD [PMID 25523949, 29486183]; PRL [PMID 2943108, 9705214, 12650681, 18850315, 20696891, 23684557]; PRNP [PMID 17112476, 29486183]; RAD50 [PMID 18850315, 21520325]; SIRT6 [PMID 29486183, 36356655]; SLC11A2 [PMID 12388109, 20839231, 22562489, 28904291]; SLC16A1 [PMID 15173093, 19023563]; SLC22A1 [PMID 11322924, 12934110, 24947867]; SLC22A4 [PMID 18269916, 19351845, 26025680, 37453608]; SLC22A5 [PMID 18269916, 19351845, 26025680, 37453608]; SLC22A8 [PMID 11322924, 21244849]; SLC29A4 [PMID 18269916, 19351845, 26025680, 37453608]; SLC2A1 [PMID 10850458, 12480548, 17064664, 18210215, 18822310]; SLC39A14 [PMID 20839231, 28904291]; SLC39A8 [PMID 20839231, 22345571, 26102734, 34822840]; SLC45A4 [PMID 29058724, 29486183]; SLC47A1 [PMID 20839231, 27871888]; SLC47A2 [PMID 20839231, 27871888]; SLC9A1 [PMID 18269916, 19351845, 26025680]; SLCO1A2 [PMID 11322924, 12934110, 24947867]; SLCO1B1 [PMID 11322924, 12934110, 16479312, 24947867, 32406909]; SLCO1B3 [PMID 11322924, 12934110, 24947867]; SLCO2A1 [PMID 11322924, 12934110, 24947867]; SLCO2B1 [PMID 11322924, 12934110, 24947867]; SLCO5A1 [PMID 11322924, 12934110, 24947867].
CDKN1A has its state changed by SMAD2 [PMID 18850315]; SMAD3 [PMID 18850315]; SNCA [PMID 29486183]; SOD1 [PMID 8824885, 29486183]; SOD2 [PMID 10464329, 11297530, 12538496, 16162655, 16910777, 18930813 and 5 more]; SULT1E1 [PMID 9705214, 20696891, 23684557]; TF [PMID 1375080, 18602874]; TGFB1 [PMID 9705214, 12417722, 14979923, 18511507, 18635743, 18850315 and 2 more]; TNF [PMID 7534305, 9374527, 9705214, 10802230, 12723939, 16030167 and 10 more]; TNFSF10 [PMID 11750847, 15489892]; TRPM7 [PMID 20839231, 32080757]; TRPV5 [PMID 20839231, 23968883]; TRPV6 [PMID 20839231, 21146870, 23968883]; VEGFA [PMID 29486183, 31162603]; VIP [PMID 18850315, 19926922].
CDKN1A is affected by (+)-Tetrandrine [PMID 19840446, 30123091]; (-)-citrinin [PMID 20929984, 21622943]; (-)-demecolcine [PMID 23649840, 24211769]; (-)-epigallocatechin 3-gallate [PMID 12628509, 15764647, 18851785, 25922640, 32512070]; (-)-noscapine [PMID 20674069]; (1S)-bornane-2,3-dione [PMID 26658076]; (S)-colchicine [PMID 24211769, 27358234]; (S)-naringenin [PMID 30153467, 36235125]; (Z)-3-butylidenephthalide [PMID 16987298, 23770345]; (Z)-ligustilide [PMID 31765699]; (aminomethyl)phosphonic acid [PMID 23983455, 26006246]; (aminooxy)acetic acid [PMID 25321483]; 1,2,5,6,9,10-hexabromocyclododecane [PMID 26804032]; 1,3-thiazolidine-2,4-dione [PMID 15916743]; 1,4-benzoquinone [PMID 14976336]; 1,4-phenylenediamine [PMID 16314067]; 1-chloro-2,4-dinitrobenzene [PMID 16314067, 21404309]; 1-hydroxy-1-norresistomycin [PMID 29596799]; 1-methylphenanthrene [PMID 17690111]; 1-nitropyrene [PMID 21540303, 22044530]; 10058-F4 [PMID 24793789]; 15-deoxy-delta(12,14)-prostaglandin J2 [PMID 15254749, 15729575]; 17beta-estradiol [PMID 9705214, 11896290, 12154049, 12473173, 15598610, 15757668 and 28 more]; 17beta-hydroxy-5alpha-androstan-3-one [PMID 15322241, 26804032, 27132804]; 2'-deoxyadenosine [PMID 24211769].
CDKN1A is affected by 2,2',4,4'-Tetrabromodiphenyl ether [PMID 25614096, 26988655]; 2,3,7,8-tetrachlorodibenzodioxine [PMID 9705214, 9707505, 12167310, 12203118, 12473173, 14718646 and 29 more]; 2,4-Dihydroxybenzophenone [PMID 23328252]; 2,5-bis(aziridin-1-yl)-1,4-benzoquinone [PMID 8943236, 9343371, 9586815]; 2,6-dichloroindophenol [PMID 21034357]; 2-(2-amino-3-methoxyphenyl)chromen-4-one [PMID 11888673, 12690110, 14647439, 15880691, 15978937, 16283431 and 7 more]; 2-deoxy-D-glucose [PMID 26079942]; 2-methylcholine [PMID 21179406]; 2-pyridylethylamine [PMID 17327230]; 2-trans,6-trans,10-trans-geranylgeranyl diphosphate [PMID 18625202]; 3,3',4,4',5-pentachlorobiphenyl [PMID 20840854]; 3,3',5,5'-tetraiodothyroacetic acid [PMID 35151786]; 3,3',5-triiodo-L-thyronine [PMID 14761676, 22383522]; 3,3'-diindolylmethane [PMID 12203118, 15611077, 18025290, 22290291, 22495798]; 3,4,8-Trimethyl-1H,2H,3H-imidazo[4,5-F]quinoxalin-2-imine [PMID 23810796]; 3-aminobenzamide [PMID 15670817]; 3-methyl-3H-imidazo[4,5-f]quinolin-2-amine [PMID 31542801]; 3-methyladenine [PMID 22927544, 30555576]; 3-methylcholanthrene [PMID 18022818]; 4,4'-sulfonyldiphenol [PMID 30292839, 30684532, 31601247, 36565802, 37611474]; 4-(N-nitrosomethylamino)-1-(3-pyridyl)butan-1-one [PMID 18508827, 18805435, 20421341, 30236600]; 4-hydroperoxycyclophosphamide [PMID 18034189]; 4-hydroxy-TEMPO [PMID 15601469]; 4-hydroxynon-2-enal [PMID 15607904]; 4-hydroxyphenyl retinamide [PMID 16540676, 16570282].
CDKN1A is affected by 4-nonylphenol [PMID 26804032]; 4-phenylbutyric acid [PMID 17210717, 23770000]; 4-tert-octylphenol [PMID 24684733]; 5,7-dihydroxy-4'-methoxyflavone [PMID 36740148]; 5-aza-2'-deoxycytidine [PMID 12859993, 14722112, 15753979, 16043219, 17185465, 17210717 and 17 more]; 5-azacytidine [PMID 18324645, 19148494, 20823114, 21224363]; 5-chloro-7-iodoquinolin-8-ol [PMID 22627294]; 5-fluorouracil [PMID 14646558, 14665630, 15205334, 15331170, 15342418, 15489892 and 23 more]; 5-formyltetrahydrofolic acid [PMID 15342418]; 5-methoxypsoralen [PMID 30576070]; 6-O-methylguanine [PMID 29666243]; 6-oxocampestanol [PMID 32001316]; 7,12-dimethyltetraphene [PMID 20103723, 21527772, 21785161, 23717041]; 8-Br-cAMP [PMID 22079614]; 9-Methoxycamptothecin [PMID 23369935]; 9-cis-retinoic acid [PMID 16340750]; Actein [PMID 14758092]; Anthocyanins [PMID 27444805]; Aroclor 1254 [PMID 16934159, 17851650]; Arsenic [PMID 11134558, 25868784, 29248574]; Arsenic Trioxide [PMID 10850458, 12480548, 12749819, 12864950, 15073043, 15723287 and 33 more]; Aurin [PMID 25477506]; BKM120 [PMID 31539632, 36139627]; Butylbenzyl phthalate [PMID 29864457, 30243731]; Butylparaben [PMID 24481588].
CDKN1A is affected by C60 fullerene [PMID 20045429]; CD437 [PMID 10766194]; CGP 52608 [PMID 28238834]; CGS-21680 [PMID 30555576]; CH-223191 [PMID 24361490]; Calphostin C [PMID 15014036]; Cardanol [PMID 26694491]; Chlamydocin [PMID 16439135]; Cinobufagin [PMID 21215801]; Copper [PMID 15880691, 17327230, 20971185, 30911355]; DDT [PMID 23684557, 33728745]; Dasatinib [PMID 20145167, 20664932, 23825585, 29266867]; Delta(9)-tetrahydrocannabinol [PMID 16039398, 16818634, 29691375, 30742662]; Diallyl sulfide [PMID 17937621, 24650757]; Dimefox [PMID 18418871]; Docetaxel [PMID 9703875, 20878124, 33770205]; EC 3.5.1.98 (histone deacetylase) inhibitor [PMID 34929181]; EUK-134 [PMID 25005833]; Enterolactone [PMID 19167446]; FR900359 [PMID 37730182]; GW 4064 [PMID 28496032]; GW 9662 [PMID 15345676]; Gamabufogenin [PMID 31610157]; Gingerenone A [PMID 35326237]; Glucose [PMID 17178593, 22561310, 24451382, 26053125, 27049278, 27652271 and 4 more].
CDKN1A is affected by Glyphosate [PMID 31295307, 31751608, 35485992]; Isoliensinine [PMID 26219228]; KU-55933 [PMID 18223691, 18347191, 22927544]; L-ascorbic acid [PMID 20067818, 20530418]; L-mimosine [PMID 10530763, 10995875]; LY294002 [PMID 15001399, 15695173, 17148679, 23146690, 25791921, 26687534 and 4 more]; Licochalcone A [PMID 30055311]; Licochalcone B [PMID 33647349]; Lysocellin [PMID 16525630]; Maxacalcitol [PMID 16039115]; MeIQx [PMID 23810796]; N(alpha)-methyl-L-tryptophan [PMID 31054353]; N,N,N',N'-tetrakis(2-pyridylmethyl)ethylenediamine [PMID 33645215]; N-[2-(4-bromocinnamylamino)ethyl]isoquinoline-5-sulfonamide [PMID 16361081]; N-acetyl-L-cysteine [PMID 8943236, 9343371, 12208374, 15496615, 15978937, 18022818 and 7 more]; N-ethyl-N-nitrosourea [PMID 15954086, 19100860, 24211769]; N-methyl-4-phenylpyridinium [PMID 24810058, 28185818, 28801915, 33737050]; N-methyl-N'-nitro-N-nitrosoguanidine [PMID 12634122]; N-methyl-N-nitrosourea [PMID 18593901, 28688903, 29110037]; N-nitrosodimethylamine [PMID 14600272, 15890375, 17547211, 25380136]; N-tosyl-L-phenylalanyl chloromethyl ketone [PMID 12821135]; NORCANTHARIDIN [PMID 21266192]; NS-398 [PMID 14566837, 14567460, 16376453]; Nicotine [PMID 16011614, 16601104, 18805435, 20727180, 30272249, 31507073 and 1 more]; Nodularin [PMID 30562542].
CDKN1A is affected by Nonidet P-40 [PMID 26552463]; Nutlin-3 [PMID 16014563, 16439677, 16439685, 16949053, 19098008, 20530418 and 4 more]; O-(chloroacetylcarbamoyl)fumagillol [PMID 15276080]; Obacunone [PMID 25592883]; Octicizer [PMID 30981936]; Omeprazole [PMID 27358234]; PD 168393 [PMID 16413505]; PP2 [PMID 19329556, 26056802]; PX-866 [PMID 27017931]; Paraoxon-methyl [PMID 18418871]; Pemetrexed [PMID 19351772]; PhIP [PMID 11425520, 15635149, 17156947, 23810796, 29877212]; Piplartine [PMID 26026911]; Resveratrol [PMID 11889192, 12131363, 12154049, 12392819, 12594813, 12690110 and 49 more]; Rosiglitazone [PMID 15729575, 17077279, 17639046, 20210794, 29910772]; S-carboxymethyl-L-cysteine [PMID 24076166]; SB 203580 [PMID 11807808, 14647439, 15734884, 19082730]; SB-202190 [PMID 20067818]; Salinomycin [PMID 34806536, 35914560]; Sanggenon C [PMID 37346933]; Shikonin [PMID 16061028, 28684144]; Silver [PMID 22546375, 23800688, 27180073, 27387714]; Sodium salicylate [PMID 15190207]; TDZD-8 [PMID 17440966]; Tanshinone I [PMID 15849732].
CDKN1A is affected by Temsirolimus [PMID 19764996]; Tenofovir [PMID 31545371]; Terfenadine [PMID 12244568]; Tiron [PMID 22532027]; Tomentosin [PMID 17919456]; Triptolide [PMID 36990132]; U0126 [PMID 18006205, 18508827, 19038232, 21278055, 21642427, 22101421 and 2 more]; Urolithin A [PMID 32179165]; Vincristine [PMID 20624997, 23649840, 26055805, 29187454]; Vitamin E [PMID 30935902]; Y-27632 [PMID 20878077]; Zinc deficiency [PMID 12107073, 15880691, 17074742, 18593933, 31505237]; acetaldehyde [PMID 29110037]; acetylsalicylic acid [PMID 14976132, 15190207, 19212664, 19908241, 20404564, 20457246 and 1 more]; acrolein [PMID 32699268, 34958888]; acrylamide [PMID 20734998]; acrylonitrile [PMID 30236600, 33132245]; acteoside [PMID 17634406]; actinomycin D [PMID 12807743, 14601052]; adefovir pivoxil [PMID 25596134]; adenine [PMID 24211769]; afimoxifene [PMID 12154049, 21233418]; aflatoxin B1 [PMID 14600272, 15890375, 19770486, 20106945, 21527772, 21632981 and 14 more]; all-trans-retinoic acid [PMID 11519864, 12130515, 15254726, 15695403, 15703382, 16140954 and 17 more]; allyl isothiocyanate [PMID 17937621].